SBML model, repository ICB-DCM/solverstudy: chassagnole2

Compartments: cytosol (size 1) GO:0005829; extracellular (size 1) GO:0005576

Species
- Dihydroxyacetonephosphate: symbol cdhap; in cytosol; initial 0.167; CHEBI:16108; KEGG C00111
- Erythrose-4-phosphate: symbol ce4p; in cytosol; initial 0.098; CHEBI:48153; KEGG C00279
- Fructose-6-Phosphate: symbol cf6p; in cytosol; initial 0.6; KEGG C05345; CHEBI:16084; KEGG C00085; CHEBI:15946
- Fructose-1,6-bisphosphate: symbol cfdp; in cytosol; initial 0.272; CHEBI:16905; KEGG C00354
- Glucose-1-Phosphate: symbol cg1p; in cytosol; initial 0.653; CHEBI:16077; KEGG C00103
- Glucose-6-Phosphate: symbol cg6p; in cytosol; initial 3.48; CHEBI:17665; KEGG C00668
- Glyceraldehyde-3-Phosphate: symbol cgap; in cytosol; initial 0.218; CHEBI:17138; KEGG C00661
- Extracellular Glucose: symbol cglcex; in extracellular; initial 2; CHEBI:4167; KEGG C00031; CHEBI:17234; KEGG C00293
- Phosphoenol pyruvate: symbol cpep; in cytosol; initial 2.67; CHEBI:18021; KEGG C00074
- 6-Phosphogluconate: symbol cpg; in cytosol; initial 0.808; CHEBI:16863; KEGG C00345
- 2-Phosphoglycerate: symbol cpg2; in cytosol; initial 0.399; CHEBI:17835; KEGG C00631
- 3-Phosphoglycerate: symbol cpg3; in cytosol; initial 2.13; CHEBI:17794; KEGG C00197
- 1,3-diphosphosphoglycerate: symbol cpgp; in cytosol; initial 0.008; CHEBI:16001; KEGG C00236
- Pyruvate: symbol cpyr; in cytosol; initial 2.67; CHEBI:15361; KEGG C00022
- Ribose-5-phosphate: symbol crib5p; in cytosol; initial 0.398; CHEBI:17797; KEGG C00117
- Ribulose-5-phosphate: symbol cribu5p; in cytosol; initial 0.111; CHEBI:17363; KEGG C00199
- sedoheptulose-7-phosphate: symbol csed7p; in cytosol; initial 0.276; CHEBI:15721; KEGG C00281
- Xylulose-5-phosphate: symbol cxyl5p; in cytosol; initial 0.138; CHEBI:16332; KEGG C00231

Reactions
1. Aldolase: Fructose-1,6-bisphosphate <=> Dihydroxyacetonephosphate + Glyceraldehyde-3-Phosphate
   rate = cytosol * rmaxALDO * (cfdp - cgap * cdhap / kALDOeq) / (kALDOfdp + cfdp + kALDOgap * cdhap / (kALDOeq * VALDOblf) + kALDOdhap * cgap / (kALDOeq * VALDOblf) + cfdp * cgap / kALDOgapinh + cgap * cdhap / (VALDOblf * kALDOeq))
   with rmaxALDO = 17.4146 mM per second, kALDOeq = 0.144, kALDOfdp = 1.75, kALDOgap = 0.088, VALDOblf = 2, kALDOdhap = 0.088, kALDOgapinh = 0.6
   Reactome REACT_1602, KEGG R01070, EC 4.1.2.13
2. DAHP synthesis: Erythrose-4-phosphate + Phosphoenol pyruvate => (nothing)
   rate = cytosol * rmaxDAHPS * ce4p^nDAHPSe4p * cpep^nDAHPSpep / ((KDAHPSe4p + ce4p^nDAHPSe4p) * (KDAHPSpep + cpep^nDAHPSpep))
   with rmaxDAHPS = 0.107953 mM per second, nDAHPSe4p = 2.6, nDAHPSpep = 2.2, KDAHPSe4p = 0.035, KDAHPSpep = 0.0053
   KEGG R01826, EC 2.5.1.54
3. DHAP degradation: Dihydroxyacetonephosphate => (nothing)
   rate = cytosol * mu * cdhap
   with mu = 2.78e-05 second inverse
   GO:0044275
4. E4P dilution: Erythrose-4-phosphate => (nothing)
   rate = cytosol * mu * ce4p
   with mu = 2.78e-05 second inverse
5. Enolase: 2-Phosphoglycerate <=> Phosphoenol pyruvate
   rate = cytosol * rmaxENO * (cpg2 - cpep / KENOeq) / (KENOpg2 * (1 + cpep / KENOpep) + cpg2)
   with rmaxENO = 330.448 mM per second, KENOeq = 6.73, KENOpg2 = 0.1, KENOpep = 0.135
   Reactome REACT_1400, KEGG R00658, EC 4.2.1.11
6. Extracellular glucose kinetics: (nothing) => Extracellular Glucose
   rate = extracellular * Dil * (cfeed - cglcex)
   with Dil = 2.78e-05 second inverse, cfeed = 110.96
7. Glucose-1-phosphate adenyltransferase: Glucose-1-Phosphate => (nothing)
   modifier: Fructose-1,6-bisphosphate (raises the rate)
   rate = cytosol * rmaxG1PAT * cg1p * catp * (1 + (cfdp / KG1PATfdp)^nG1PATfdp) / ((KG1PATatp + catp) * (KG1PATg1p + cg1p))
   with rmaxG1PAT = 0.00752546 mM per second, KG1PATfdp = 0.119, nG1PATfdp = 1.2, KG1PATatp = 4.42, KG1PATg1p = 3.2
   KEGG R00948, EC 2.7.7.27
8. Glycerol-3-phosphate dehydrogenase: Dihydroxyacetonephosphate => (nothing)
   rate = cytosol * rmaxG3PDH * cdhap / (KG3PDHdhap + cdhap)
   with rmaxG3PDH = 0.0116204 mM per second, KG3PDHdhap = 1
   Reactome REACT_16938, KEGG R00842, EC 1.1.1.8
9. G6P degradation: Glucose-6-Phosphate => (nothing)
   rate = cytosol * mu * cg6p
   with mu = 2.78e-05 second inverse
   GO:0044275
10. Glucose-6-phosphate dehydrogenase: Glucose-6-Phosphate <=> 6-Phosphogluconate
   rate = cytosol * rmaxG6PDH * cg6p * cnadp / ((cg6p + KG6PDHg6p) * (1 + cnadph / KG6PDHnadphg6pinh) * (KG6PDHnadp * (1 + cnadph / KG6PDHnadphnadpinh) + cnadp))
   with rmaxG6PDH = 1.3802 mM per second, KG6PDHg6p = 14.4, KG6PDHnadphg6pinh = 6.43, KG6PDHnadp = 0.0246, KG6PDHnadphnadpinh = 0.01
   KEGG R00835, KEGG R02035, EC 1.1.1.49, EC 3.1.1.31
11. GAP degradation: Glyceraldehyde-3-Phosphate => (nothing)
   rate = cytosol * mu * cgap
   with mu = 2.78e-05 second inverse
   GO:0019683
12. Glyceraldehyde-3-phosphate dehydrogenase: Glyceraldehyde-3-Phosphate <=> 1,3-diphosphosphoglycerate
   rate = cytosol * rmaxGAPDH * (cgap * cnad - cpgp * cnadh / KGAPDHeq) / ((KGAPDHgap * (1 + cpgp / KGAPDHpgp) + cgap) * (KGAPDHnad * (1 + cnadh / KGAPDHnadh) + cnad))
   with rmaxGAPDH = 921.594 mM per second, KGAPDHeq = 0.63, KGAPDHgap = 0.683, KGAPDHpgp = 1.04e-05, KGAPDHnad = 0.252, KGAPDHnadh = 1.09
   Reactome REACT_1847, KEGG R01061, EC 1.2.1.12
13. GLP dilution: Glucose-1-Phosphate => (nothing)
   rate = cytosol * mu * cg1p
   with mu = 2.78e-05 second inverse
14. Mureine synthesis: 2 Fructose-6-Phosphate => (nothing)
   rate = cytosol * rmaxMurSynth
   with rmaxMurSynth = 0.00043711 mM per second
   GO:0006002
15. Methionine synthesis: (nothing) => Pyruvate
   rate = cytosol * rmaxMetSynth
   with rmaxMetSynth = 0.0022627 mM per second
   GO:0042866
16. Pyruvate dehydrogenase: Pyruvate => (nothing)
   rate = cytosol * rmaxPDH * cpyr^nPDH / (KPDHpyr + cpyr^nPDH)
   with rmaxPDH = 6.05953 mM per second, nPDH = 3.68, KPDHpyr = 1159
   EC 1.2.1.51, KEGG R00209, KEGG rn00620
17. PEP degradation: Phosphoenol pyruvate => (nothing)
   rate = cytosol * mu * cpep
   with mu = 2.78e-05 second inverse
   GO:0046395
18. Phosphofructokinase: Fructose-6-Phosphate <=> Fructose-1,6-bisphosphate
   modifier: Phosphoenol pyruvate (lowers the rate)
   rate = cytosol * rmaxPFK * catp * cf6p / ((catp + KPFKatps * (1 + cadp / KPFKadpc)) * (cf6p + KPFKf6ps * (1 + cpep / KPFKpep + cadp / KPFKadpb + camp / KPFKampb) / (1 + cadp / KPFKadpa + camp / KPFKampa)) * (1 + LPFK / (1 + cf6p * (1 + cadp / KPFKadpa + camp / KPFKampa) / (KPFKf6ps * (1 + cpep / KPFKpep + cadp / KPFKadpb + camp / KPFKampb)))^nPFK))
   with rmaxPFK = 1840.58 mM per second, KPFKatps = 0.123, KPFKadpc = 4.14, KPFKf6ps = 0.325, KPFKpep = 3.26, KPFKadpb = 3.89, KPFKampb = 3.2, KPFKadpa = 128, KPFKampa = 19.1, LPFK = 5.62907e+06, nPFK = 11.1
   Reactome REACT_736, KEGG R00756, EC 2.7.1.11
19. PG dilution: 6-Phosphogluconate => (nothing)
   rate = cytosol * mu * cpg
   with mu = 2.78e-05 second inverse
20. PG3 degradation: 3-Phosphoglycerate => (nothing)
   rate = cytosol * mu * cpg3
   with mu = 2.78e-05 second inverse
   GO:0044275
21. 6-Phosphogluconate dehydrogenase: 6-Phosphogluconate <=> Ribulose-5-phosphate
   rate = cytosol * rmaxPGDH * cpg * cnadp / ((cpg + KPGDHpg) * (cnadp + KPGDHnadp * (1 + cnadph / KPGDHnadphinh) * (1 + catp / KPGDHatpinh)))
   with rmaxPGDH = 16.2324 mM per second, KPGDHpg = 37.5, KPGDHnadp = 0.0506, KPGDHnadphinh = 0.0138, KPGDHatpinh = 208
   EC 1.1.1.44, KEGG R01528, Reactome REACT_611
22. Glucose-6-phosphate isomerase: Glucose-6-Phosphate <=> Fructose-6-Phosphate
   modifier: 6-Phosphogluconate (lowers the rate)
   rate = cytosol * rmaxPGI * (cg6p - cf6p / KPGIeq) / (KPGIg6p * (1 + cf6p / (KPGIf6p * (1 + cpg / KPGIf6ppginh)) + cpg / KPGIg6ppginh) + cg6p)
   with rmaxPGI = 650.988 mM per second, KPGIeq = 0.1725, KPGIg6p = 2.9, KPGIf6p = 0.266, KPGIf6ppginh = 0.2, KPGIg6ppginh = 0.2
   Reactome REACT_1255, KEGG R00771, EC 5.3.1.9, GO:0004347
23. Phosphoglycerate kinase: 1,3-diphosphosphoglycerate <=> 3-Phosphoglycerate
   rate = cytosol * rmaxPGK * (cadp * cpgp - catp * cpg3 / KPGKeq) / ((KPGKadp * (1 + catp / KPGKatp) + cadp) * (KPGKpgp * (1 + cpg3 / KPGKpg3) + cpgp))
   with rmaxPGK = 3021.77 mM per second, KPGKeq = 1934.4, KPGKadp = 0.185, KPGKatp = 0.653, KPGKpgp = 0.0468, KPGKpg3 = 0.473
   Reactome REACT_1186, KEGG R01512, EC 2.7.2.3
24. Phosphoglucomutase: Glucose-6-Phosphate <=> Glucose-1-Phosphate
   rate = cytosol * rmaxPGM * (cg6p - cg1p / KPGMeq) / (KPGMg6p * (1 + cg1p / KPGMg1p) + cg6p)
   with rmaxPGM = 0.839824 mM per second, KPGMeq = 0.196, KPGMg6p = 1.038, KPGMg1p = 0.0136
   Reactome REACT_605, KEGG R00959, EC 5.4.2.2
25. PGP degradation: 1,3-diphosphosphoglycerate => (nothing)
   rate = cytosol * mu * cpgp
   with mu = 2.78e-05 second inverse
   GO:0044275
26. Pyruvate kinase: Phosphoenol pyruvate <=> Pyruvate
   modifier: Fructose-1,6-bisphosphate (raises the rate)
   rate = cytosol * rmaxPK * cpep * (cpep / KPKpep + 1)^(nPK - 1) * cadp / (KPKpep * (LPK * ((1 + catp / KPKatp) / (cfdp / KPKfdp + camp / KPKamp + 1))^nPK + (cpep / KPKpep + 1)^nPK) * (cadp + KPKadp))
   with rmaxPK = 0.0611315 mM per second, KPKpep = 0.31, nPK = 4, LPK = 1000, KPKatp = 22.5, KPKfdp = 0.19, KPKamp = 0.2, KPKadp = 0.26
   Reactome REACT_1524, KEGG R00200, EC 2.7.1.40
27. Ribose phosphate pyrophosphokinase: Ribose-5-phosphate => (nothing)
   rate = cytosol * rmaxRPPK * crib5p / (KRPPKrib5p + crib5p)
   with rmaxRPPK = 0.0129005 mM per second, KRPPKrib5p = 0.1
   KEGG R01049, EC 2.7.6.1, Reactome REACT_2023
28. Phosphotransferase system: Extracellular Glucose + 65 Phosphoenol pyruvate <=> 65 Glucose-6-Phosphate + 65 Pyruvate
   rate = extracellular * rmaxPTS * cglcex * cpep / cpyr / ((KPTSa1 + KPTSa2 * cpep / cpyr + KPTSa3 * cglcex + cglcex * cpep / cpyr) * (1 + cg6p^nPTSg6p / KPTSg6p))
   with rmaxPTS = 7829.78 mM per second, KPTSa1 = 3082.3, KPTSa2 = 0.01, KPTSa3 = 245.3, nPTSg6p = 3.66, KPTSg6p = 2.15
   KEGG eco02060
29. Ribose-phosphate isomerase: Ribulose-5-phosphate <=> Ribose-5-phosphate
   rate = cytosol * rmaxR5PI * (cribu5p - crib5p / KR5PIeq)
   with rmaxR5PI = 4.83841 second inverse, KR5PIeq = 4
   EC 5.3.1.6, KEGG R01056, Reactome REACT_6907
30. Rib5P dilution: Ribose-5-phosphate => (nothing)
   rate = cytosol * mu * crib5p
   with mu = 2.78e-05 second inverse
31. Ribu5P dilution: Ribulose-5-phosphate => (nothing)
   rate = cytosol * mu * cribu5p
   with mu = 2.78e-05 second inverse
32. Ribulose-phosphate epimerase: Ribulose-5-phosphate <=> Xylulose-5-phosphate
   rate = cytosol * rmaxRu5P * (cribu5p - cxyl5p / KRu5Peq)
   with rmaxRu5P = 6.73903 second inverse, KRu5Peq = 1.4
   KEGG R01529, EC 5.1.3.1, Reactome REACT_1522
33. SED7P dilution: sedoheptulose-7-phosphate => (nothing)
   rate = cytosol * mu * csed7p
   with mu = 2.78e-05 second inverse
34. Synthesis 1: Phosphoenol pyruvate => (nothing)
   rate = cytosol * rmaxSynth1 * cpep / (KSynth1pep + cpep)
   with rmaxSynth1 = 0.019539 mM per second, KSynth1pep = 1
   GO:0009423
35. Synthesis 2: Pyruvate => (nothing)
   rate = cytosol * rmaxSynth2 * cpyr / (KSynth2pyr + cpyr)
   with rmaxSynth2 = 0.0736186 mM per second, KSynth2pyr = 1
   GO:0006523, GO:0009097, GO:0019877
36. Transaldolase: Glyceraldehyde-3-Phosphate + sedoheptulose-7-phosphate <=> Fructose-6-Phosphate + Erythrose-4-phosphate
   rate = cytosol * rmaxTA * (cgap * csed7p - ce4p * cf6p / KTAeq)
   with rmaxTA = 10.8716 per mM per second, KTAeq = 1.05
   Reactome REACT_1272, KEGG R01827, EC 2.2.1.2
37. Triosephosphate isomerase: Dihydroxyacetonephosphate <=> Glyceraldehyde-3-Phosphate
   rate = cytosol * rmaxTIS * (cdhap - cgap / kTISeq) / (kTISdhap * (1 + cgap / kTISgap) + cdhap)
   with rmaxTIS = 68.6747 mM per second, kTISeq = 1.39, kTISdhap = 2.8, kTISgap = 0.3
   Reactome REACT_469, KEGG R01015, EC 5.3.1.1
38. Transketolase a: Ribose-5-phosphate + Xylulose-5-phosphate <=> Glyceraldehyde-3-Phosphate + sedoheptulose-7-phosphate
   rate = cytosol * rmaxTKa * (crib5p * cxyl5p - csed7p * cgap / KTKaeq)
   with rmaxTKa = 9.47338 per mM per second, KTKaeq = 1.2
   Reactome REACT_162, KEGG R01641, EC 2.2.1.1
39. Transketolase b: Erythrose-4-phosphate + Xylulose-5-phosphate <=> Glyceraldehyde-3-Phosphate + Fructose-6-Phosphate
   rate = cytosol * rmaxTKb * (cxyl5p * ce4p - cf6p * cgap / KTKbeq)
   with rmaxTKb = 86.5586 per mM per second, KTKbeq = 10
   Reactome REACT_1811, KEGG R01067, EC 2.2.1.1
40. Tryptophan synthesis: (nothing) => Pyruvate + Glyceraldehyde-3-Phosphate
   rate = cytosol * rmaxTrpSynth
   with rmaxTrpSynth = 0.001037 mM per second
   GO:0000162
41. XYL5P dilution: Xylulose-5-phosphate => (nothing)
   rate = cytosol * mu * cxyl5p
   with mu = 2.78e-05 second inverse
42. F6P degradation: Fructose-6-Phosphate => (nothing)
   rate = cytosol * mu * cf6p
   with mu = 2.78e-05 second inverse
   GO:0044275
43. FDP degradation: Fructose-1,6-bisphosphate => (nothing)
   rate = cytosol * mu * cfdp
   with mu = 2.78e-05 second inverse
   GO:0044275
44. PEP carboxylase: Phosphoenol pyruvate => (nothing)
   modifier: Fructose-1,6-bisphosphate (raises the rate)
   rate = cytosol * rmaxpepCxylase * cpep * (1 + (cfdp / KpepCxylasefdp)^npepCxylasefdp) / (KpepCxylasepep + cpep)
   with rmaxpepCxylase = 0.107021 mM per second, KpepCxylasefdp = 0.7, npepCxylasefdp = 4.21, KpepCxylasepep = 4.07
   KEGG R00345, EC 4.1.1.31
45. PG2 degradation: 2-Phosphoglycerate => (nothing)
   rate = cytosol * mu * cpg2
   with mu = 2.78e-05 second inverse
   GO:0044275
46. Pyruvate dilution: Pyruvate => (nothing)
   rate = cytosol * mu * cpyr
   with mu = 2.78e-05 second inverse
47. Phosphoglycerate mutase: 3-Phosphoglycerate <=> 2-Phosphoglycerate
   rate = cytosol * rmaxPGluMu * (cpg3 - cpg2 / KPGluMueq) / (KPGluMupg3 * (1 + cpg2 / KPGluMupg2) + cpg3)
   with rmaxPGluMu = 89.0497 mM per second, KPGluMueq = 0.188, KPGluMupg3 = 0.2, KPGluMupg2 = 0.369
   Reactome REACT_576, KEGG R01518, EC 5.4.2.1
48. Serine synthesis: 3-Phosphoglycerate => (nothing)
   rate = cytosol * rmaxSerSynth * cpg3 / (KSerSynthpg3 + cpg3)
   with rmaxSerSynth = 0.0257121 mM per second, KSerSynthpg3 = 1
   GO:0009070

Rules and equations
- cnad = 1.314 + 1.314 * 2.73^((-0.0435) * t - 0.342) - (t + 7.871) * 2.73^((-0.0218) * t - 0.171) / (8.481 + t)
- cnadh = 0.0934 + 0.00111 * 2.371^((-0.123) * t) * (0.844 * t + 0.104 * t^3)
- cnadp = 0.159 - 0.00554 * t / (2.8 - 0.271 * t + 0.01 * t^2) + 0.182 / (4.82 + 0.526 * t)
- cnadph = 0.062 + 0.332 * 2.718^((-0.464) * t) * (0.0166 * t^1.58 + 0.000166 * t^4.73 + 0.1312 * 10^(-9) * t^7.89 + 0.1362 * 10^(-12) * t^11 + 0.1233 * 10^(-15) * t^14.2)
- camp = 0.123 + 7.25 * t / (7.25 + 1.47 * t + 0.17 * t^2) + 1.073 / (1.29 + 8.05 * t)
- cadp = 0.582 + 1.73 * 2.731^((-0.15) * t) * (0.12 * t + 0.000214 * t^3)
- catp = 4.27 - 4.163 * t / (0.657 + 1.43 * t + 0.0364 * t^2)